Organism: Staphylococcus aureus (strain MRSA252)

Member: Thymidylate synthase, gene thyA (SAR1440), UniProt Q6GGY0, EC 2.1.1.45
  dUMP + (6R)-5,10-methylene-5,6,7,8-tetrahydrofolate = 7,8-dihydrofolate + dTMP [RHEA:12104]
  Location: Cytoplasm
  Evidence for the pathway: by sequence model

Pathway: dTTP biosynthesis (pyrimidine metabolism) in Staphylococcus aureus (strain MRSA252).
